CASP8AP2 (caspase 8 associated protein 2)
Signalling relations curated in SPIKE. Organism: Homo sapiens.

Upstream: MIR210 inhibits (-) CASP8AP2. Luciferase activity assay [Kim 2009, PMID 19721136]
Upstream: FAS activates (+) CASP8AP2 by physical interaction [Imai 1999, PMID 10235259]
Upstream: ATM regulates (effect not stated) CASP8AP2 by phosphorylation [Matsuoka 2007, PMID 17525332]
Downstream: CASP8AP2 activates (+) CASP8 by physical interaction [Imai 1999, PMID 10235259]
Interacts with: SP100 [PMID 17245429]; SREBF2 (Y2H) [PMID 20936779]; FADD [PMID 10235259]; CASP8 (Y2H) [PMID 10235259]; UBE2I (Y2H) [PMID 19549727]; GLUL (Y2H) [PMID 20936779]; TRAF2 (IP) [PMID 16713569]